ZnuR regulon
Thermotoga maritima MSB8, RegPrecise 3

Biological process: Zinc homeostasis
Regulator family: OmpR
Regulator locus tag: TM0126
Regulog: ZnuR - Thermotogales
Regulator type: Transcription factor
Regulation mode: activator
Size: 6 genes in 1 operons
Method: comparative genomics reconstruction; positions are relative to the first gene's start codon

Regulated operons:
Operon zur-znuA-znuC-znuB-znuR-znuS
  Site: TATACCATAATACGGTATA at -143 (score 6.9)
  zur (TM0122): Zinc uptake transcriptional regulator, Fur family
  znuA (TM0123): Zinc uptake ABC transport system, zinc-binding protein
  znuC (TM0124): Zinc uptake ABC transport system, ATP-binding protein
  znuB (TM0125): Zinc uptake ABC transport system, permease protein
  znuR (TM0126): predicted zinc uptake two-component system response regulator, OmpR family
  znuS (TM0127): predicted zinc uptake two-component system histidine kinase
